Equation: (2E,6E)-farnesyl diphosphate + H2O = (2Z,6E)-hedycaryol + diphosphate
Participants:
- (2E,6E)-farnesyl diphosphate [2-trans,6-trans-farnesyl diphosphate(3−)]: CHEBI:175763; formula C15H25O7P2, charge -3; SMILES CC(C)=CCC/C(C)=C/CC/C(C)=C/COP(=O)([O-])OP(=O)([O-])[O-]
- H2O [water]: CHEBI:15377; formula H2O, charge 0; SMILES O
- (2Z,6E)-hedycaryol: CHEBI:138044; formula C15H26O, charge 0; SMILES C/C1=C/C[C@H](C(C)(C)O)CC/C(C)=C/CC1
- diphosphate [diphosphate(3−)]: CHEBI:33019; formula HO7P2, charge -3; SMILES O=P([O-])([O-])OP(=O)([O-])O
Reaction SMILES (left to right): CC(C)=CCC/C(C)=C/CC/C(C)=C/COP(=O)([O-])OP(=O)([O-])[O-].[H]O[H]>>C/C1=C/C[C@H](C(C)(C)O)CC/C(C)=C/CC1.O=P([O-])([O-])OP(=O)([O-])O
Status: approved, chemically balanced.

Enzymes curated in Swiss-Prot (1 proteins, 1 organisms):
- Kitasatospora setae (strain ATCC 33774 / DSM 43861 / JCM 3304 / KCC A-0304 / NBRC 14216 / KM-6054) (Streptomyces setae): KSE_00200t (E4MYY0; experimental; PMID:24399794)

Literature: PMID:24399794, PMID:30127518

Enzyme classification: EC 4.2.3.187, (2Z,6E)-hedycaryol synthase
Cross-references: MetaCyc RXN-18944; KEGG R11852
Rhea entry RHEA:54060.
